Slc7a7
Organism: Mus musculus
Protein name: Y+L amino acid transporter 1

Ligands in cell-cell communication lists:
1. L-Glutamine: listed by MEBOCOST; metabolite transporter; PMID 26724577